Kinetic measurements of one enzymatic reaction
Lactococcus lactis: Xaa-Pro dipeptidase (EC 3.4.13.9), pepQ (A8WBX8). Source: Characterization of recombinant prolidase from Lactococcus lactis- changes in substrate specificity by metal cations, and allosteric behavior of the peptidase (PMID 18070105).
  - forward direction; cofactor Mn2+; recombinant; pH 6.5, 50 °C; kcat 36.44 s^-1, concentration(Mn2+) 0.001 M, concentration(Val-Pro) 0.002 M
  - forward direction; cofactor Zn2+; recombinant; pH 6.5, 50 °C; concentration(Val-Pro) 0.002 M, kcat 35.7 s^-1, concentration(Zn2+) 0.001 M

Reaction: H2O + Val-Pro <-> L-Valine + L-Proline (SABIO-RK)
MetaNetX Reaction: MNXR130375